Organism: Komagataella phaffii GS115
Source: YEASTRACT+ (part 1 of 2)
Targets: 2412 genes: 5 with DNA binding evidence, 2411 with expression evidence, 4 with both
Sign: positive means that the factor raises the gene's expression

EMSA (direct evidence; PMID 20198661). Strain Pichia pastoris GS115. Genes bound (2):
PAS_chr1-4_0349, PAS_chr3_0834

ChIP (direct evidence; PMID 22625429). Strain Pichia pastoris PPP3. Condition: Methanol. Genes bound (3):
PAS_chr1-4_0349, PAS_chr1-4_0538, PAS_chr4_0821

ChIP (direct evidence; PMID 22625429). Strain Pichia pastoris PPP3. Condition: Ethanol. Genes bound (2):
PAS_chr1-4_0349, PAS_chr4_0821

ChIP (direct evidence; PMID 26828066). Strain Pichia pastoris GS115. Condition: Methanol. Genes bound (1):
PAS_chr4_0821

EMSA (direct evidence; PMID 28334164). Strain Pichia pastoris X-33. Genes bound (1):
PAS_chr1-1_0028

RT-PCR WT vs TF deletion mutant (indirect evidence; PMID 22625429). Strain Pichia pastoris JC100. Condition: Methanol. Genes negatively regulated (2):
PAS_chr3_0834, PAS_chr4_0821

RT-PCR WT vs TF deletion mutant (indirect evidence; PMID 26663080). Strain P. pastoris (GS115, his−). Condition: YPD+2% acetate. Genes regulated, sign not stated (1):
PAS_chr2-1_0767

Northern blot WT vs TF deletion mutant (indirect evidence; PMID 26663080). Strain P. pastoris (GS115, his−). Condition: YPD+2% acetate. Genes regulated, sign not stated (1):
PAS_chr2-1_0767

Northern blot - wt vs TF overexpression (indirect evidence; PMID 26663080). Strain P. pastoris (GS115, his−). Condition: YPD+2% acetate. Genes regulated, sign not stated (1):
PAS_chr2-1_0767

RT-PCR WT vs TF deletion mutant (indirect evidence; PMID 26828066). Strain Pichia pastoris GS115. Condition: Methanol. Genes regulated, sign not stated (1):
PAS_chr4_0821

RT-PCR - wt vs TF overexpression (indirect evidence; PMID 28334164). Strain Pichia pastoris X-33. Condition: Glycerol+methanol. Genes negatively regulated (1):
PAS_chr1-1_0028

RT-PCR - wt vs TF overexpression (indirect evidence; PMID 28334164). Strain Pichia pastoris X-33. Condition: Methanol. Genes negatively regulated (1):
PAS_chr1-1_0028

RT-PCR WT vs TF deletion mutant (indirect evidence; PMID 28334164). Strain Pichia pastoris X-33. Condition: Glycerol+methanol. Genes regulated, sign not stated (1):
PAS_chr4_0821

RT-PCR - wt vs TF overexpression (indirect evidence; PMID 28334164). Strain Pichia pastoris X-33. Condition: Glycerol+methanol. Genes regulated, sign not stated (1):
PAS_chr4_0821

RT-PCR - wt vs TF overexpression (indirect evidence; PMID 28334164). Strain Pichia pastoris X-33. Condition: Methanol. Genes regulated, sign not stated (1):
PAS_chr4_0821

Microarray analysis - wt vs TF overexpression (indirect evidence; PMID 29280481). Strain P. pastoris CBS7435. Condition: Glucose starvation. Genes negatively regulated (15):
PAS_chr1-1_0219, PAS_chr1-1_0236, PAS_chr1-1_0283, PAS_chr1-4_0235, PAS_chr3_1174, PAS_chr3_0449, PAS_chr4_0107, PAS_FragD_0014, PAS_c159_0001, PAS_c034_0014, PAS_c034_0016, PAS_c034_0022, PAS_c034_0025, PAS_c034_0037, PAS_c034_0038

Microarray analysis - wt vs TF overexpression (indirect evidence; PMID 29280481). Strain P. pastoris CBS7435. Condition: Glucose starvation. Genes positively regulated (12):
PAS_chr3_0832, PAS_chr3_0834, PAS_chr4_0152, PAS_chr4_0282, PAS_chr4_0821, PAS_c034_0008, PAS_c034_0011, PAS_c034_0012, PAS_c034_0013, PAS_c034_0021, PAS_c034_0032, PAS_c034_0033

dTOM reporter: WT vs TF overexpression mutant (indirect evidence; PMID 29280481). Strain P. pastoris CBS7435. Condition: Glucose starvation. Genes positively regulated (1):
PAS_chr4_0821

RNA-sequencing: WT vs TF deletion mutant (indirect evidence; PMID 34582889). Strain GS115. Condition: YNB + 1% ethanol. Genes negatively regulated (22):
PAS_chr1-3_0014, PAS_chr1-3_0016, PAS_chr1-3_0017, PAS_chr1-3_0052, PAS_chr1-3_0269, PAS_chr1-1_0158, PAS_chr1-1_0378, PAS_chr1-4_0074, PAS_chr1-4_0338, PAS_chr1-4_0393, PAS_chr1-4_0394, PAS_FragB_0023, PAS_chr2-1_0597, PAS_chr2-1_0642, PAS_chr2-2_0355, PAS_chr2-2_0354, PAS_chr2-2_0168, PAS_chr2-2_0092, PAS_chr3_0069, PAS_chr3_0196, PAS_chr3_0854, PAS_chr4_0357

Microarray analysis - wt vs TF overexpression (indirect evidence; PMID 29280481). Strain P. pastoris CBS7435. Condition: Glucose starvation. Genes regulated, sign not stated (2301):
PAS_chr1-3_0010, PAS_chr1-3_0011, PAS_chr1-3_0013, PAS_chr1-3_0014, PAS_chr1-3_0015, PAS_chr1-3_0016, PAS_chr1-3_0017, PAS_chr1-3_0018, PAS_chr1-3_0020, PAS_chr1-3_0023, PAS_chr1-3_0024, PAS_chr1-3_0026, PAS_chr1-3_0028, PAS_chr1-3_0029, PAS_chr1-3_0030, PAS_chr1-3_0031, PAS_chr1-3_0032, PAS_chr1-3_0034, PAS_chr1-3_0038, PAS_chr1-3_0045, PAS_chr1-3_0047, PAS_chr1-3_0050, PAS_chr1-3_0053, PAS_chr1-3_0291, PAS_chr1-3_0055,
PAS_chr1-3_0057, PAS_chr1-3_0058, PAS_chr1-3_0059, PAS_chr1-3_0064, PAS_chr1-3_0066, PAS_chr1-3_0067, PAS_chr1-3_0068, PAS_chr1-3_0072, PAS_chr1-3_0074, PAS_chr1-3_0077, PAS_chr1-3_0078, PAS_chr1-3_0079, PAS_chr1-3_0084, PAS_chr1-3_0085, PAS_chr1-3_0086, PAS_chr1-3_0088, PAS_chr1-3_0089, PAS_chr1-3_0296, PAS_chr1-3_0297, PAS_chr1-3_0094, PAS_chr1-3_0097, PAS_chr1-3_0100, PAS_chr1-3_0101, PAS_chr1-3_0104, PAS_chr1-3_0105,
PAS_chr1-3_0106, PAS_chr1-3_0114, PAS_chr1-3_0116, PAS_chr1-3_0118, PAS_chr1-3_0120, PAS_chr1-3_0123, PAS_chr1-3_0125, PAS_chr1-3_0130, PAS_chr1-3_0132, PAS_chr1-3_0137, PAS_chr1-3_0138, PAS_chr1-3_0143, PAS_chr1-3_0146, PAS_chr1-3_0147, PAS_chr1-3_0149, PAS_chr1-3_0150, PAS_chr1-3_0153, PAS_chr1-3_0154, PAS_chr1-3_0155, PAS_chr1-3_0301, PAS_chr1-3_0156, PAS_chr1-3_0159, PAS_chr1-3_0160, PAS_chr1-3_0162, PAS_chr1-3_0302,
PAS_chr1-3_0163, PAS_chr1-3_0165, PAS_chr1-3_0170, PAS_chr1-3_0173, PAS_chr1-3_0177, PAS_chr1-3_0180, PAS_chr1-3_0183, PAS_chr1-3_0187, PAS_chr1-3_0191, PAS_chr1-3_0193, PAS_chr1-3_0195, PAS_chr1-3_0201, PAS_chr1-3_0202, PAS_chr1-3_0204, PAS_chr1-3_0206, PAS_chr1-3_0207, PAS_chr1-3_0208, PAS_chr1-3_0209, PAS_chr1-3_0210, PAS_chr1-3_0211, PAS_chr1-3_0212, PAS_chr1-3_0213, PAS_chr1-3_0215, PAS_chr1-3_0216, PAS_chr1-3_0217,
PAS_chr1-3_0220, PAS_chr1-3_0222, PAS_chr1-3_0225, PAS_chr1-3_0227, PAS_chr1-3_0229, PAS_chr1-3_0230, PAS_chr1-3_0232, PAS_chr1-3_0233, PAS_chr1-3_0234, PAS_chr1-3_0236, PAS_chr1-3_0239, PAS_chr1-3_0240, PAS_chr1-3_0241, PAS_chr1-3_0243, PAS_chr1-3_0244, PAS_chr1-3_0307, PAS_chr1-3_0250, PAS_chr1-3_0251, PAS_chr1-3_0254, PAS_chr1-3_0255, PAS_chr1-3_0260, PAS_chr1-3_0261, PAS_chr1-3_0264, PAS_chr1-3_0265, PAS_chr1-3_0266,
PAS_chr1-3_0273, PAS_chr1-3_0274, PAS_chr1-3_0275, PAS_chr1-3_0276, PAS_chr1-3_0281, PAS_chr1-3_0285, PAS_chr1-3_0288, PAS_chr1-1_0003, PAS_chr1-1_0005, PAS_chr1-1_0006, PAS_chr1-1_0008, PAS_chr1-1_0010, PAS_chr1-1_0015, PAS_chr1-1_0017, PAS_chr1-1_0018, PAS_chr1-1_0019, PAS_chr1-1_0024, PAS_chr1-1_0027, PAS_chr1-1_0029, PAS_chr1-1_0031, PAS_chr1-1_0467, PAS_chr1-1_0033, PAS_chr1-1_0038, PAS_chr1-1_0040, PAS_chr1-1_0042,
PAS_chr1-1_0044, PAS_chr1-1_0050, PAS_chr1-1_0051, PAS_chr1-1_0052, PAS_chr1-1_0054, PAS_chr1-1_0056, PAS_chr1-1_0059, PAS_chr1-1_0060, PAS_chr1-1_0061, PAS_chr1-1_0064, PAS_chr1-1_0468, PAS_chr1-1_0066, PAS_chr1-1_0067, PAS_chr1-1_0069, PAS_chr1-1_0071, PAS_chr1-1_0077, PAS_chr1-1_0085, PAS_chr1-1_0086, PAS_chr1-1_0088, PAS_chr1-1_0089, PAS_chr1-1_0090, PAS_chr1-1_0091, PAS_chr1-1_0095, PAS_chr1-1_0473, PAS_chr1-1_0097,
PAS_chr1-1_0099, PAS_chr1-1_0101, PAS_chr1-1_0102, PAS_chr1-1_0103, PAS_chr1-1_0106, PAS_chr1-1_0107, PAS_chr1-1_0111, PAS_chr1-1_0113, PAS_chr1-1_0474, PAS_chr1-1_0119, PAS_chr1-1_0120, PAS_chr1-1_0475, PAS_chr1-1_0124, PAS_chr1-1_0127, PAS_chr1-1_0476, PAS_chr1-1_0128, PAS_chr1-1_0129, PAS_chr1-1_0478, PAS_chr1-1_0130, PAS_chr1-1_0134, PAS_chr1-1_0135, PAS_chr1-1_0137, PAS_chr1-1_0138, PAS_chr1-1_0139, PAS_chr1-1_0140,
PAS_chr1-1_0141, PAS_chr1-1_0142, PAS_chr1-1_0143, PAS_chr1-1_0148, PAS_chr1-1_0149, PAS_chr1-1_0150, PAS_chr1-1_0151, PAS_chr1-1_0152, PAS_chr1-1_0153, PAS_chr1-1_0154, PAS_chr1-1_0157, PAS_chr1-1_0158, PAS_chr1-1_0161, PAS_chr1-1_0162, PAS_chr1-1_0163, PAS_chr1-1_0166, PAS_chr1-1_0167, PAS_chr1-1_0168, PAS_chr1-1_0169, PAS_chr1-1_0172, PAS_chr1-1_0174, PAS_chr1-1_0175, PAS_chr1-1_0179, PAS_chr1-1_0181, PAS_chr1-1_0182,
PAS_chr1-1_0183, PAS_chr1-1_0184, PAS_chr1-1_0185, PAS_chr1-1_0187, PAS_chr1-1_0190, PAS_chr1-1_0191, PAS_chr1-1_0192, PAS_chr1-1_0193, PAS_chr1-1_0194, PAS_chr1-1_0200, PAS_chr1-1_0201, PAS_chr1-1_0483, PAS_chr1-1_0202, PAS_chr1-1_0203, PAS_chr1-1_0205, PAS_chr1-1_0206, PAS_chr1-1_0207, PAS_chr1-1_0484, PAS_chr1-1_0209, PAS_chr1-1_0212, PAS_chr1-1_0214, PAS_chr1-1_0215, PAS_chr1-1_0216, PAS_chr1-1_0221, PAS_chr1-1_0226,
PAS_chr1-1_0230, PAS_chr1-1_0231, PAS_chr1-1_0232, PAS_chr1-1_0233, PAS_chr1-1_0234, PAS_chr1-1_0235, PAS_chr1-1_0237, PAS_chr1-1_0238, PAS_chr1-1_0244, PAS_chr1-1_0247, PAS_chr1-1_0248, PAS_chr1-1_0254, PAS_chr1-1_0258, PAS_chr1-1_0262, PAS_chr1-1_0265, PAS_chr1-1_0268, PAS_chr1-1_0273, PAS_chr1-1_0275, PAS_chr1-1_0276, PAS_chr1-1_0277, PAS_chr1-1_0278, PAS_chr1-1_0279, PAS_chr1-1_0280, PAS_chr1-1_0282, PAS_chr1-1_0284,
PAS_chr1-1_0287, PAS_chr1-1_0289, PAS_chr1-1_0292, PAS_chr1-1_0293, PAS_chr1-1_0294, PAS_chr1-1_0295, PAS_chr1-1_0296, PAS_chr1-1_0297, PAS_chr1-1_0298, PAS_chr1-1_0299, PAS_chr1-1_0300, PAS_chr1-1_0304, PAS_chr1-1_0306, PAS_chr1-1_0309, PAS_chr1-1_0313, PAS_chr1-1_0315, PAS_chr1-1_0317, PAS_chr1-1_0318, PAS_chr1-1_0319, PAS_chr1-1_0320, PAS_chr1-1_0322, PAS_chr1-1_0323, PAS_chr1-1_0324, PAS_chr1-1_0325, PAS_chr1-1_0326,
PAS_chr1-1_0327, PAS_chr1-1_0496, PAS_chr1-1_0328, PAS_chr1-1_0497, PAS_chr1-1_0334, PAS_chr1-1_0336, PAS_chr1-1_0340, PAS_chr1-1_0346, PAS_chr1-1_0348, PAS_chr1-1_0351, PAS_chr1-1_0352, PAS_chr1-1_0354, PAS_chr1-1_0355, PAS_chr1-1_0356, PAS_chr1-1_0357, PAS_chr1-1_0358, PAS_chr1-1_0499, PAS_chr1-1_0360, PAS_chr1-1_0361, PAS_chr1-1_0363, PAS_chr1-1_0366, PAS_chr1-1_0367, PAS_chr1-1_0370, PAS_chr1-1_0371, PAS_chr1-1_0377,
PAS_chr1-1_0384, PAS_chr1-1_0390, PAS_chr1-1_0391, PAS_chr1-1_0392, PAS_chr1-1_0394, PAS_chr1-1_0395, PAS_chr1-1_0397, PAS_chr1-1_0399, PAS_chr1-1_0400, PAS_chr1-1_0401, PAS_chr1-1_0403, PAS_chr1-1_0409, PAS_chr1-1_0411, PAS_chr1-1_0412, PAS_chr1-1_0413, PAS_chr1-1_0416, PAS_chr1-1_0417, PAS_chr1-1_0418, PAS_chr1-1_0424, PAS_chr1-1_0425, PAS_chr1-1_0426, PAS_chr1-1_0427, PAS_chr1-1_0428, PAS_chr1-1_0430, PAS_chr1-1_0432,
PAS_chr1-1_0434, PAS_chr1-1_0435, PAS_chr1-1_0436, PAS_chr1-1_0437, PAS_chr1-1_0439, PAS_chr1-1_0440, PAS_chr1-1_0441, PAS_chr1-1_0442, PAS_chr1-1_0443, PAS_chr1-1_0446, PAS_chr1-1_0447, PAS_chr1-1_0448, PAS_chr1-1_0449, PAS_chr1-1_0453, PAS_chr1-1_0455, PAS_chr1-1_0456, PAS_chr1-4_0004, PAS_chr1-4_0006, PAS_chr1-4_0009, PAS_chr1-4_0010, PAS_chr1-4_0011, PAS_chr1-4_0017, PAS_chr1-4_0018, PAS_chr1-4_0022, PAS_chr1-4_0028,
PAS_chr1-4_0029, PAS_chr1-4_0034, PAS_chr1-4_0035, PAS_chr1-4_0036, PAS_chr1-4_0037, PAS_chr1-4_0038, PAS_chr1-4_0039, PAS_chr1-4_0040, PAS_chr1-4_0043, PAS_chr1-4_0044, PAS_chr1-4_0047, PAS_chr1-4_0048, PAS_chr1-4_0049, PAS_chr1-4_0050, PAS_chr1-4_0054, PAS_chr1-4_0055, PAS_chr1-4_0057, PAS_chr1-4_0058, PAS_chr1-4_0067, PAS_chr1-4_0069, PAS_chr1-4_0071, PAS_chr1-4_0073, PAS_chr1-4_0074, PAS_chr1-4_0075, PAS_chr1-4_0078,
PAS_chr1-4_0083, PAS_chr1-4_0085, PAS_chr1-4_0086, PAS_chr1-4_0087, PAS_chr1-4_0091, PAS_chr1-4_0092, PAS_chr1-4_0093, PAS_chr1-4_0655, PAS_chr1-4_0095, PAS_chr1-4_0096, PAS_chr1-4_0099, PAS_chr1-4_0100, PAS_chr1-4_0101, PAS_chr1-4_0102, PAS_chr1-4_0107, PAS_chr1-4_0108, PAS_chr1-4_0113, PAS_chr1-4_0115, PAS_chr1-4_0116, PAS_chr1-4_0117, PAS_chr1-4_0123, PAS_chr1-4_0128, PAS_chr1-4_0132, PAS_chr1-4_0133, PAS_chr1-4_0135,
PAS_chr1-4_0136, PAS_chr1-4_0137, PAS_chr1-4_0138, PAS_chr1-4_0139, PAS_chr1-4_0140, PAS_chr1-4_0144, PAS_chr1-4_0145, PAS_chr1-4_0146, PAS_chr1-4_0147, PAS_chr1-4_0694, PAS_chr1-4_0149, PAS_chr1-4_0152, PAS_chr1-4_0153, PAS_chr1-4_0155, PAS_chr1-4_0156, PAS_chr1-4_0158, PAS_chr1-4_0159, PAS_chr1-4_0162, PAS_chr1-4_0164, PAS_chr1-4_0165, PAS_chr1-4_0167, PAS_chr1-4_0168, PAS_chr1-4_0170, PAS_chr1-4_0171, PAS_chr1-4_0172,
PAS_chr1-4_0173, PAS_chr1-4_0659, PAS_chr1-4_0177, PAS_chr1-4_0179, PAS_chr1-4_0181, PAS_chr1-4_0182, PAS_chr1-4_0183, PAS_chr1-4_0185, PAS_chr1-4_0186, PAS_chr1-4_0187, PAS_chr1-4_0188, PAS_chr1-4_0193, PAS_chr1-4_0194, PAS_chr1-4_0196, PAS_chr1-4_0201, PAS_chr1-4_0202, PAS_chr1-4_0203, PAS_chr1-4_0204, PAS_chr1-4_0206, PAS_chr1-4_0207, PAS_chr1-4_0662, PAS_chr1-4_0210, PAS_chr1-4_0212, PAS_chr1-4_0216, PAS_chr1-4_0218,
PAS_chr1-4_0219, PAS_chr1-4_0223, PAS_chr1-4_0224, PAS_chr1-4_0225, PAS_chr1-4_0226, PAS_chr1-4_0663, PAS_chr1-4_0233, PAS_chr1-4_0237, PAS_chr1-4_0239, PAS_chr1-4_0242, PAS_chr1-4_0243, PAS_chr1-4_0247, PAS_chr1-4_0248, PAS_chr1-4_0249, PAS_chr1-4_0251, PAS_chr1-4_0255, PAS_chr1-4_0257, PAS_chr1-4_0261, PAS_chr1-4_0262, PAS_chr1-4_0263, PAS_chr1-4_0265, PAS_chr1-4_0267, PAS_chr1-4_0269, PAS_chr1-4_0271, PAS_chr1-4_0272,
PAS_chr1-4_0274, PAS_chr1-4_0275, PAS_chr1-4_0277, PAS_chr1-4_0279, PAS_chr1-4_0698, PAS_chr1-4_0281, PAS_chr1-4_0282, PAS_chr1-4_0283, PAS_chr1-4_0284, PAS_chr1-4_0699, PAS_chr1-4_0286, PAS_chr1-4_0287, PAS_chr1-4_0666, PAS_chr1-4_0288, PAS_chr1-4_0289, PAS_chr1-4_0292, PAS_chr1-4_0295, PAS_chr1-4_0297, PAS_chr1-4_0667, PAS_chr1-4_0668, PAS_chr1-4_0298, PAS_chr1-4_0299, PAS_chr1-4_0301, PAS_chr1-4_0669, PAS_chr1-4_0304,
PAS_chr1-4_0305, PAS_chr1-4_0307, PAS_chr1-4_0309, PAS_chr1-4_0310, PAS_chr1-4_0311, PAS_chr1-4_0312, PAS_chr1-4_0313, PAS_chr1-4_0314, PAS_chr1-4_0319, PAS_chr1-4_0320, PAS_chr1-4_0321, PAS_chr1-4_0326, PAS_chr1-4_0327, PAS_chr1-4_0329, PAS_chr1-4_0330, PAS_chr1-4_0333, PAS_chr1-4_0334, PAS_chr1-4_0338, PAS_chr1-4_0340, PAS_chr1-4_0342, PAS_chr1-4_0346, PAS_chr1-4_0350, PAS_chr1-4_0351, PAS_chr1-4_0355, PAS_chr1-4_0356,
PAS_chr1-4_0357, PAS_chr1-4_0361, PAS_chr1-4_0364, PAS_chr1-4_0366, PAS_chr1-4_0368, PAS_chr1-4_0369, PAS_chr1-4_0674, PAS_chr1-4_0371, PAS_chr1-4_0373, PAS_chr1-4_0375, PAS_chr1-4_0380, PAS_chr1-4_0385, PAS_chr1-4_0391, PAS_chr1-4_0394, PAS_chr1-4_0395, PAS_chr1-4_0397, PAS_chr1-4_0678, PAS_chr1-4_0403, PAS_chr1-4_0404, PAS_chr1-4_0405, PAS_chr1-4_0415, PAS_chr1-4_0417, PAS_chr1-4_0419, PAS_chr1-4_0422, PAS_chr1-4_0424,
PAS_chr1-4_0425, PAS_chr1-4_0428, PAS_chr1-4_0430, PAS_chr1-4_0433, PAS_chr1-4_0440, PAS_chr1-4_0442, PAS_chr1-4_0443, PAS_chr1-4_0444, PAS_chr1-4_0445, PAS_chr1-4_0448, PAS_chr1-4_0449, PAS_chr1-4_0450, PAS_chr1-4_0452, PAS_chr1-4_0453, PAS_chr1-4_0454, PAS_chr1-4_0682, PAS_chr1-4_0455, PAS_chr1-4_0459, PAS_chr1-4_0460, PAS_chr1-4_0463, PAS_chr1-4_0465, PAS_chr1-4_0466, PAS_chr1-4_0468, PAS_chr1-4_0469, PAS_chr1-4_0470,
PAS_chr1-4_0471, PAS_chr1-4_0473, PAS_chr1-4_0683, PAS_chr1-4_0478, PAS_chr1-4_0480, PAS_chr1-4_0486, PAS_chr1-4_0487, PAS_chr1-4_0488, PAS_chr1-4_0491, PAS_chr1-4_0492, PAS_chr1-4_0495, PAS_chr1-4_0496, PAS_chr1-4_0685, PAS_chr1-4_0499, PAS_chr1-4_0511, PAS_chr1-4_0516, PAS_chr1-4_0517, PAS_chr1-4_0518, PAS_chr1-4_0519, PAS_chr1-4_0521, PAS_chr1-4_0524, PAS_chr1-4_0525, PAS_chr1-4_0526, PAS_chr1-4_0686, PAS_chr1-4_0529,
PAS_chr1-4_0531, PAS_chr1-4_0687, PAS_chr1-4_0536, PAS_chr1-4_0688, PAS_chr1-4_0538, PAS_chr1-4_0542, PAS_chr1-4_0543, PAS_chr1-4_0545, PAS_chr1-4_0546, PAS_chr1-4_0547, PAS_chr1-4_0549, PAS_chr1-4_0550, PAS_chr1-4_0553, PAS_chr1-4_0555, PAS_chr1-4_0556, PAS_chr1-4_0561, PAS_chr1-4_0563, PAS_chr1-4_0567, PAS_chr1-4_0572, PAS_chr1-4_0575, PAS_chr1-4_0576, PAS_chr1-4_0577, PAS_chr1-4_0581, PAS_chr1-4_0584, PAS_chr1-4_0585,
PAS_chr1-4_0587, PAS_chr1-4_0588, PAS_chr1-4_0592, PAS_chr1-4_0597, PAS_chr1-4_0598, PAS_chr1-4_0599, PAS_chr1-4_0600, PAS_chr1-4_0602, PAS_chr1-4_0603, PAS_chr1-4_0604, PAS_chr1-4_0606, PAS_chr1-4_0607, PAS_chr1-4_0608, PAS_chr1-4_0609, PAS_chr1-4_0616, PAS_chr1-4_0618, PAS_chr1-4_0624, PAS_chr1-4_0625, PAS_chr1-4_0627, PAS_chr1-4_0632, PAS_chr1-4_0633, PAS_chr1-4_0634, PAS_chr1-4_0635, PAS_chr1-4_0636, PAS_chr1-4_0638,
PAS_chr1-4_0641, PAS_chr1-4_0643, PAS_chr1-4_0644, PAS_chr1-4_0646, PAS_chr1-4_0649, PAS_c121_0003, PAS_c121_0004, PAS_c121_0006, PAS_c121_0008, PAS_c121_0009, PAS_c121_0010, PAS_c121_0012, PAS_c121_0019, PAS_c121_0015, PAS_FragB_0004, PAS_FragB_0005, PAS_FragB_0007, PAS_FragB_0010, PAS_FragB_0011, PAS_FragB_0014, PAS_FragB_0019, PAS_FragB_0073, PAS_FragB_0022, PAS_FragB_0024, PAS_FragB_0025,
PAS_FragB_0030, PAS_FragB_0031, PAS_FragB_0034, PAS_FragB_0035, PAS_FragB_0037, PAS_FragB_0038, PAS_FragB_0076, PAS_FragB_0040, PAS_FragB_0043, PAS_FragB_0048, PAS_FragB_0052, PAS_FragB_0056, PAS_FragB_0059, PAS_FragB_0061, PAS_FragB_0064, PAS_FragB_0077, PAS_FragB_0066, PAS_chr2-1_0006, PAS_chr2-1_0017, PAS_chr2-1_0021, PAS_chr2-1_0022, PAS_chr2-1_0023, PAS_chr2-1_0024, PAS_chr2-1_0031, PAS_chr2-1_0033,
PAS_chr2-1_0034, PAS_chr2-1_0036, PAS_chr2-1_0038, PAS_chr2-1_0039, PAS_chr2-1_0041, PAS_chr2-1_0046, PAS_chr2-1_0047, PAS_chr2-1_0049, PAS_chr2-1_0807, PAS_chr2-1_0050, PAS_chr2-1_0058, PAS_chr2-1_0065, PAS_chr2-1_0066, PAS_chr2-1_0068, PAS_chr2-1_0070, PAS_chr2-1_0071, PAS_chr2-1_0072, PAS_chr2-1_0078, PAS_chr2-1_0079, PAS_chr2-1_0082, PAS_chr2-1_0084, PAS_chr2-1_0085, PAS_chr2-1_0086, PAS_chr2-1_0088, PAS_chr2-1_0089,
PAS_chr2-1_0090, PAS_chr2-1_0093, PAS_chr2-1_0094, PAS_chr2-1_0095, PAS_chr2-1_0097, PAS_chr2-1_0099, PAS_chr2-1_0100, PAS_chr2-1_0102, PAS_chr2-1_0103, PAS_chr2-1_0809, PAS_chr2-1_0106, PAS_chr2-1_0107, PAS_chr2-1_0810, PAS_chr2-1_0112, PAS_chr2-1_0113, PAS_chr2-1_0114, PAS_chr2-1_0115, PAS_chr2-1_0116, PAS_chr2-1_0118, PAS_chr2-1_0119, PAS_chr2-1_0120, PAS_chr2-1_0121, PAS_chr2-1_0122, PAS_chr2-1_0130, PAS_chr2-1_0813,
PAS_chr2-1_0135, PAS_chr2-1_0139, PAS_chr2-1_0141, PAS_chr2-1_0142, PAS_chr2-1_0146, PAS_chr2-1_0149, PAS_chr2-1_0152, PAS_chr2-1_0154, PAS_chr2-1_0159, PAS_chr2-1_0163, PAS_chr2-1_0165, PAS_chr2-1_0166, PAS_chr2-1_0167, PAS_chr2-1_0172, PAS_chr2-1_0173, PAS_chr2-1_0174, PAS_chr2-1_0176, PAS_chr2-1_0183, PAS_chr2-1_0185, PAS_chr2-1_0186, PAS_chr2-1_0189, PAS_chr2-1_0195, PAS_chr2-1_0196, PAS_chr2-1_0197, PAS_chr2-1_0198,
PAS_chr2-1_0201, PAS_chr2-1_0206, PAS_chr2-1_0213, PAS_chr2-1_0214, PAS_chr2-1_0817, PAS_chr2-1_0216, PAS_chr2-1_0217, PAS_chr2-1_0218, PAS_chr2-1_0219, PAS_chr2-1_0221, PAS_chr2-1_0224, PAS_chr2-1_0226, PAS_chr2-1_0227, PAS_chr2-1_0229, PAS_chr2-1_0230, PAS_chr2-1_0231, PAS_chr2-1_0233, PAS_chr2-1_0234, PAS_chr2-1_0238, PAS_chr2-1_0819, PAS_chr2-1_0239, PAS_chr2-1_0242, PAS_chr2-1_0243, PAS_chr2-1_0246, PAS_chr2-1_0249,
PAS_chr2-1_0250, PAS_chr2-1_0253, PAS_chr2-1_0254, PAS_chr2-1_0257, PAS_chr2-1_0258, PAS_chr2-1_0260, PAS_chr2-1_0261, PAS_chr2-1_0262, PAS_chr2-1_0265, PAS_chr2-1_0269, PAS_chr2-1_0270, PAS_chr2-1_0273, PAS_chr2-1_0274, PAS_chr2-1_0275, PAS_chr2-1_0277, PAS_chr2-1_0278, PAS_chr2-1_0279, PAS_chr2-1_0288, PAS_chr2-1_0289, PAS_chr2-1_0290, PAS_chr2-1_0291, PAS_chr2-1_0292, PAS_chr2-1_0296, PAS_chr2-1_0824, PAS_chr2-1_0302,
PAS_chr2-1_0825, PAS_chr2-1_0303, PAS_chr2-1_0304, PAS_chr2-1_0305, PAS_chr2-1_0307, PAS_chr2-1_0314, PAS_chr2-1_0315, PAS_chr2-1_0316, PAS_chr2-1_0319, PAS_chr2-1_0321, PAS_chr2-1_0827, PAS_chr2-1_0322, PAS_chr2-1_0828, PAS_chr2-1_0325, PAS_chr2-1_0326, PAS_chr2-1_0830, PAS_chr2-1_0330, PAS_chr2-1_0331, PAS_chr2-1_0333, PAS_chr2-1_0334, PAS_chr2-1_0336, PAS_chr2-1_0338, PAS_chr2-1_0340, PAS_chr2-1_0342, PAS_chr2-1_0343,
PAS_chr2-1_0344, PAS_chr2-1_0346, PAS_chr2-1_0347, PAS_chr2-1_0354, PAS_chr2-1_0355, PAS_chr2-1_0356, PAS_chr2-1_0358, PAS_chr2-1_0359, PAS_chr2-1_0360, PAS_chr2-1_0831, PAS_chr2-1_0363, PAS_chr2-1_0364, PAS_chr2-1_0367, PAS_chr2-1_0369, PAS_chr2-1_0376, PAS_chr2-1_0383, PAS_chr2-1_0385, PAS_chr2-1_0387, PAS_chr2-1_0388, PAS_chr2-1_0391, PAS_chr2-1_0393, PAS_chr2-1_0394, PAS_chr2-1_0395, PAS_chr2-1_0397, PAS_chr2-1_0401,
PAS_chr2-1_0402, PAS_chr2-1_0404, PAS_chr2-1_0407, PAS_chr2-1_0412, PAS_chr2-1_0413, PAS_chr2-1_0834, PAS_chr2-1_0416, PAS_chr2-1_0417, PAS_chr2-1_0418, PAS_chr2-1_0419, PAS_chr2-1_0421, PAS_chr2-1_0423, PAS_chr2-1_0425, PAS_chr2-1_0427, PAS_chr2-1_0428, PAS_chr2-1_0430, PAS_chr2-1_0433, PAS_chr2-1_0840, PAS_chr2-1_0845, PAS_chr2-1_0437, PAS_chr2-1_0441, PAS_chr2-1_0444, PAS_chr2-1_0445, PAS_chr2-1_0446, PAS_chr2-1_0447,
PAS_chr2-1_0449, PAS_chr2-1_0451, PAS_chr2-1_0458, PAS_chr2-1_0466, PAS_chr2-1_0469, PAS_chr2-1_0850, PAS_chr2-1_0472, PAS_chr2-1_0473, PAS_chr2-1_0476, PAS_chr2-1_0478, PAS_chr2-1_0479, PAS_chr2-1_0480, PAS_chr2-1_0486, PAS_chr2-1_0488, PAS_chr2-1_0489, PAS_chr2-1_0851, PAS_chr2-1_0491, PAS_chr2-1_0498, PAS_chr2-1_0501, PAS_chr2-1_0503, PAS_chr2-1_0504, PAS_chr2-1_0507, PAS_chr2-1_0509, PAS_chr2-1_0510, PAS_chr2-1_0511,
PAS_chr2-1_0514, PAS_chr2-1_0519, PAS_chr2-1_0855, PAS_chr2-1_0521, PAS_chr2-1_0522, PAS_chr2-1_0523, PAS_chr2-1_0858, PAS_chr2-1_0527, PAS_chr2-1_0531, PAS_chr2-1_0535, PAS_chr2-1_0538, PAS_chr2-1_0539, PAS_chr2-1_0542, PAS_chr2-1_0543, PAS_chr2-1_0544, PAS_chr2-1_0545, PAS_chr2-1_0551, PAS_chr2-1_0552, PAS_chr2-1_0553, PAS_chr2-1_0554, PAS_chr2-1_0555, PAS_chr2-1_0556, PAS_chr2-1_0557, PAS_chr2-1_0562, PAS_chr2-1_0566,
PAS_chr2-1_0568, PAS_chr2-1_0570, PAS_chr2-1_0573, PAS_chr2-1_0574, PAS_chr2-1_0576, PAS_chr2-1_0577, PAS_chr2-1_0578, PAS_chr2-1_0864, PAS_chr2-1_0583, PAS_chr2-1_0585, PAS_chr2-1_0586, PAS_chr2-1_0589, PAS_chr2-1_0591, PAS_chr2-1_0593, PAS_chr2-1_0594, PAS_chr2-1_0595, PAS_chr2-1_0597, PAS_chr2-1_0598, PAS_chr2-1_0599, PAS_chr2-1_0601, PAS_chr2-1_0603, PAS_chr2-1_0604, PAS_chr2-1_0605, PAS_chr2-1_0607, PAS_chr2-1_0608,
PAS_chr2-1_0609, PAS_chr2-1_0610, PAS_chr2-1_0867, PAS_chr2-1_0615, PAS_chr2-1_0617, PAS_chr2-1_0619, PAS_chr2-1_0620, PAS_chr2-1_0621, PAS_chr2-1_0622, PAS_chr2-1_0624, PAS_chr2-1_0870, PAS_chr2-1_0626, PAS_chr2-1_0628, PAS_chr2-1_0630, PAS_chr2-1_0631, PAS_chr2-1_0635, PAS_chr2-1_0873, PAS_chr2-1_0638, PAS_chr2-1_0643, PAS_chr2-1_0646, PAS_chr2-1_0648, PAS_chr2-1_0651, PAS_chr2-1_0652, PAS_chr2-1_0656, PAS_chr2-1_0658,
PAS_chr2-1_0659, PAS_chr2-1_0660, PAS_chr2-1_0661, PAS_chr2-1_0666, PAS_chr2-1_0876, PAS_chr2-1_0668, PAS_chr2-1_0671, PAS_chr2-1_0672, PAS_chr2-1_0674, PAS_chr2-1_0676, PAS_chr2-1_0679, PAS_chr2-1_0681, PAS_chr2-1_0682, PAS_chr2-1_0687, PAS_chr2-1_0688, PAS_chr2-1_0692, PAS_chr2-1_0878, PAS_chr2-1_0694, PAS_chr2-1_0699, PAS_chr2-1_0701, PAS_chr2-1_0702, PAS_chr2-1_0703, PAS_chr2-1_0706, PAS_chr2-1_0708, PAS_chr2-1_0711,

Regulon: PAS_chr4_0487 regulon
Systematic name: PAS_chr4_0487
Product: Carbon source-responsive zinc-finger transcription factor
